Pathway: L-methionine biosynthesis via salvage pathway
Organism: Methylococcus capsulatus (strain ATCC 33009 / NCIMB 11132 / Bath)

Class: Amino-acid biosynthesis

Sub-pathway: L-methionine from S-methyl-5-thio-alpha-D-ribose 1-phosphate
Step 1 of 6: Methylthioribose-1-phosphate isomerase, gene mtnA (MCA1974), UniProt Q606P2, EC 5.3.1.23
  5-(methylsulfanyl)-alpha-D-ribose 1-phosphate = 5-(methylsulfanyl)-D-ribulose 1-phosphate [RHEA:19989]
  Evidence for the pathway: by sequence model
Step 2 of 6: Methylthioribulose-1-phosphate dehydratase, gene mtnB (MCA0799), UniProt Q60AP7, EC 4.2.1.109
  5-(methylsulfanyl)-D-ribulose 1-phosphate = 5-methylsulfanyl-2,3-dioxopentyl phosphate + H2O [RHEA:15549]
  Cofactors: Zn(2+)
  Function: Catalyzes the dehydration of methylthioribulose-1-phosphate (MTRu-1-P) into 2,3-diketo-5-methylthiopentyl-1-phosphate (DK-MTP-1-P).
  Evidence for the pathway: by sequence model
Step 3 of 6: Enolase-phosphatase E1, gene mtnC (MCA0797), UniProt Q60AP9, EC 3.1.3.77
  5-methylsulfanyl-2,3-dioxopentyl phosphate + H2O = 1,2-dihydroxy-5-(methylsulfanyl)pent-1-en-3-one + phosphate [RHEA:21700]
  Cofactors: Mg(2+)
  Evidence for the pathway: by sequence model
Step 4 of 6: Enolase-phosphatase E1, gene mtnC (MCA0797), UniProt Q60AP9, EC 3.1.3.77
  5-methylsulfanyl-2,3-dioxopentyl phosphate + H2O = 1,2-dihydroxy-5-(methylsulfanyl)pent-1-en-3-one + phosphate [RHEA:21700]
  Cofactors: Mg(2+)
  Function: Bifunctional enzyme that catalyzes the enolization of 2,3-diketo-5-methylthiopentyl-1-phosphate (DK-MTP-1-P) into the intermediate 2-hydroxy-3-keto-5-methylthiopentenyl-1-phosphate (HK-MTPenyl-1-P), which is then dephosphorylated to form the acireductone 1,2-dihydroxy-3-keto-5-methylthiopentene (DHK-MTPene).
  Evidence for the pathway: by sequence model
Step 5 of 6: Acireductone dioxygenase, gene mtnD (MCA0798), UniProt Q60AP8, EC 1.13.11.54, 1.13.11.53
  1,2-dihydroxy-5-(methylsulfanyl)pent-1-en-3-one + O2 = 3-(methylsulfanyl)propanoate + CO + formate + 2 H(+) [RHEA:14161]
  1,2-dihydroxy-5-(methylsulfanyl)pent-1-en-3-one + O2 = 4-methylsulfanyl-2-oxobutanoate + formate + 2 H(+) [RHEA:24504]
  Cofactors: Fe(2+), Ni(2+)
  Function: Catalyzes 2 different reactions between oxygen and the acireductone 1,2-dihydroxy-3-keto-5-methylthiopentene (DHK-MTPene) depending upon the metal bound in the active site. Fe-containing acireductone dioxygenase (Fe-ARD) produces formate and 2-keto-4-methylthiobutyrate (KMTB), the alpha-ketoacid precursor of methionine in the methionine recycle pathway. Ni-containing acireductone dioxygenase (Ni-ARD) produces methylthiopropionate, carbon monoxide and formate, and does not lie on the methionine recycle pathway.
  Evidence for the pathway: by sequence model
